Zfx: innate immunity interactions
Curated in InnateDB. Organism: Mus musculus.

Irf8 interacts with Zfx (physical association; Zfx dna). chromatin immunoprecipitation array, macrophage, ascites, PMID 21731497
Zfp322a interacts with Zfx (physical association; Zfx dna). chromatin immunoprecipitation array, embryonic stem cell line, PMID 24550733